Possible Homo sapiens genes, matched automatically to the figure's text: GSK3B, TSC2, TSC1, EIF2A, EIF4E, ATF4

Caption: Growth signal activates ATF4 and mitochondrial metabolism. ATF4 activation is induced not only by stress signals that induce eIF2α phosphorylation and translational inhibition but also by growth signals that activate mTORC1 and accelerate translation. Growth signals activate AKT, which phosphorylates a number of substrates in cytoplasm and mitochondria. Phosphorylation of TSC1/2 activates mTORC1, which in turn phosphorylates S6K and 4E-BP to accelerate translation. Notably, mTORC1 activation induces ATF4 expression without eIF2α phosphorylation but likely via the depletion of translation re-initiation factors. ATF4 induces the gene expression in amino acid synthesis/transport and aminoacyl-tRNA synthesis in response to the demand for protein synthesis. 4E-BP, eukaryotic initiation factor 4E binding protein; TSC, tuberous sclerosis.
Paper: Role of the ISR-ATF4 pathway and its cross talk with Nrf2 in mitochondrial quality control. Shuya Kasai, et al. J Clin Biochem Nutr. 2019 Jan;64(1):1-12. PMC6348405, Fig. 5
Pathway figure: Growth signal activates ATF4 and mitochondrial metabolism
